Tetrahydrofolate interconversion in Natranaerobius thermophilus (strain ATCC BAA-1301 / DSM 18059 / JW/NM-WN-LF)

Class: One-carbon metabolism

Member: Formate--tetrahydrofolate ligase, gene fhs (Nther_0083), UniProt B2A3Q6, EC 6.3.4.3
  (6S)-5,6,7,8-tetrahydrofolate + formate + ATP = (6R)-10-formyltetrahydrofolate + ADP + phosphate [RHEA:20221]
  Evidence for the pathway: by sequence model
Member: Bifunctional protein FolD, gene folD (Nther_1700), UniProt B2A532, EC 1.5.1.5, 3.5.4.9
  (6R)-5,10-methylene-5,6,7,8-tetrahydrofolate + NADP(+) = (6R)-5,10-methenyltetrahydrofolate + NADPH [RHEA:22812]
  (6R)-5,10-methenyltetrahydrofolate + H2O = (6R)-10-formyltetrahydrofolate + H(+) [RHEA:23700]
  Evidence for the pathway: by sequence model
Member: Serine hydroxymethyltransferase, gene glyA (Nther_2858), UniProt B2A3H6, EC 2.1.2.1
  (6R)-5,10-methylene-5,6,7,8-tetrahydrofolate + glycine + H2O = (6S)-5,6,7,8-tetrahydrofolate + L-serine [RHEA:15481]
  Cofactors: pyridoxal 5'-phosphate
  Location: Cytoplasm
  Evidence for the pathway: by sequence model
